Reaction: NAD+ + L-Galactose <-> NADH + H+ + L-Galactono-1,4-lactone (SABIO-RK)

Sus scrofa: D-threo-aldose 1-dehydrogenase (EC 1.1.1.122). Source: Isolation of diphosphopyridine nucleotide-dependent L-fucose dehydrogenase from pork liver (PMID 4309152).
  NAD+ + L-Galactose => NADH + L-Galactono-1,4-lactone + H+; tissue liver; rate law Michaelis-Menten; pH 8, 37 °C; concentration(unknown compound) 0.0027 mg/ml, concentration(L-Galactose) 0 to 0.0025 M, concentration(NAD+) 0.0005 M, Km(L-Galactose) 0.008 M